Selenocysteinyl-tRNA(Sec) biosynthesis in Gloeothece citriformis (strain PCC 7424) (Cyanothece sp. (strain PCC 7424))

Class: Aminoacyl-tRNA biosynthesis

Sub-pathway: L-seryl-tRNA(Sec) from L-serine and tRNA(Sec)
Step 1 of 1: Serine--tRNA ligase, gene serS (PCC7424_1828), UniProt B7KCF5, EC 6.1.1.11
  tRNA(Ser) + L-serine + ATP = L-seryl-tRNA(Ser) + AMP + diphosphate + H(+) [RHEA:12292]
  tRNA(Sec) + L-serine + ATP = L-seryl-tRNA(Sec) + AMP + diphosphate + H(+) [RHEA:42580]
  Location: Cytoplasm
  Function: Catalyzes the attachment of serine to tRNA(Ser). Is also able to aminoacylate tRNA(Sec) with serine, to form the misacylated tRNA L-seryl-tRNA(Sec), which will be further converted into selenocysteinyl-tRNA(Sec).
  Evidence for the pathway: by sequence model
